Pathway: tRNA-queuosine biosynthesis
Organism: Geobacter sulfurreducens (strain ATCC 51573 / DSM 12127 / PCA)

Class: tRNA modification

Member: S-adenosylmethionine:tRNA ribosyltransferase-isomerase, gene queA (GSU2620), UniProt Q749X2, EC 2.4.99.17
  7-aminomethyl-7-carbaguanosine(34) in tRNA + S-adenosyl-L-methionine = epoxyqueuosine(34) in tRNA + adenine + L-methionine + 2 H(+) [RHEA:32155]
  Location: Cytoplasm
  Function: Transfers and isomerizes the ribose moiety from AdoMet to the 7-aminomethyl group of 7-deazaguanine (preQ1-tRNA) to give epoxyqueuosine (oQ-tRNA).
  Evidence for the pathway: by sequence model
